A KEGG ortholog group

## Functional classification
KEGG Orthology (KO) > Not Included in Pathway or Brite > Unclassified: genetic information processing > Viral proteins

This ortholog is Kyanoviridae NAD synthetase.
KEGG ortholog K27516
